Biosynthesis of tetracenomycin C in Streptomyces glaucescens

Organism: Streptomyces glaucescens (NCBI taxon 1907)
Biosynthetic class: PKS, Type II
Locus: M80674.1. Evidence linking the locus to the compound: Knock-out studies; Enzymatic assays; Heterologous expression; Gene expression correlated with compound production
Annotation: completeness complete, quality questionable.

Compounds
- tetracenomycin C: C23H20O11, 472.1006 Da; SMILES O[C@H]1[C@@]2(O)[C@@](C(C(C(O)=C(C(C)=C(C(OC)=O)C(OC)=C4)C4=C3)=C3C2=O)=O)(O)C(C=C1OC)=O; bioactivity: antibacterial, cytotoxic

Genes, in cluster order
- tcmR (AAA67508.1): tetracenomycin C resistance and export gene repressor. role: regulation (shown by knock-out)
- tcmA (AAA67509.1): tetracenomycin C resistance and export protein. role: transport
- tcmP (AAA67510.1): O-methyltransferase. role: tailoring (shown by activity assay)
- tcmG (AAA67511.1): hydroxylase. role: tailoring (shown by activity assay)
- tcmH (AAA67512.1): monooxygenase. role: tailoring (shown by activity assay)
- tcmI (AAA67513.1): cyclase. role: scaffold biosynthesis (shown by activity assay)
- tcmJ (AAA67514.1): predicted protein. role: scaffold biosynthesis (shown by knock-out; activity assay); domains MannoseP_isomer
- tcmK (AAA67515.1): beta-ketoacyl synthase. role: scaffold biosynthesis (shown by knock-out; activity assay); domain order PKS_KS(Iterative-KS)
- tcmL (AAA67516.1): beta-ketoacyl synthase,chain length factor. role: scaffold biosynthesis (shown by knock-out; activity assay); domain order PKS_KS(Iterative-KS)
- tcmM (AAA67517.1): acyl carrier protein. role: scaffold biosynthesis (shown by knock-out; activity assay); domain order PP-binding
- tcmN (AAA67518.1): aromatase/cyclase. role: scaffold biosynthesis (shown by knock-out; activity assay); domain order Polyketide_cyc
- tcmO (AAA67519.1): O-methyltransferase. role: tailoring (shown by activity assay)

References: PMID 1548230, PMID 1592819, PMID 7982994, PMID 8244926, PMID 11851469, PMID 9609708